One subsystem of OptFlux repository model iMF721, a genome-scale metabolic model of an organism that the file does not name: 19 reactions and 24 genes.
The model file names no subsystems; reactions are grouped by the subsystem or pathway that their identifiers have in BiGG, VMH, KEGG or MetaCyc, so a group may be only a fragment of its pathway.

1. D-Glyceraldehyde-3-phosphate:NAD+ oxidoreductase(phosphorylating), EC 1.2.1.13
   NAD + Phosphate + Glyceraldehyde3-phosphate <=> NADH + 1,3-Bisphospho-D-glycerate  (cytosol)
   Genes: (PSHAb0182) or (PSHAa1368)

2. D-Glyceraldehyde-3-phosphate:NADP+ oxidoreductase(phosphorylating), EC 1.2.1.12
   NADP + Phosphate + Glyceraldehyde3-phosphate <=> NADPH + 1,3-Bisphospho-D-glycerate  (cytosol)
   Genes: PSHAa1900

3. ATP:3-phospho-D-glycerate 1-phosphotransferase, EC 2.7.2.3
   ATP + H+ + 3-Phosphoglycerate <=> ADP + 1,3-Bisphospho-D-glycerate  (cytosol)
   Genes: PSHAa0595

4. 2-Phospho-D-glycerate hydro-lyase, EC 4.2.1.11
   2-Phospho-D-glycerate <=> H2O + Phosphoenolpyruvate  (cytosol)
   Genes: PSHAa0742

5. ATP:pyruvate O2-phosphotransferase, EC 2.7.1.40
   ATP + Pyruvate <=> ADP + Phosphoenolpyruvate  (cytosol)
   Genes: PSHAa1406

6. alpha-D-Glucose 1-phosphate 1,6-phosphomutase, EC 5.4.2.5
   Glucose-1-phosphate <=> D-glucose-6-phosphate  (cytosol)
   Genes: PSHAa1634

7. alpha-D-Glucose 6-phosphate ketol-isomerase, EC 5.1.3.15
   D-glucose-6-phosphate <=> beta-D-Glucose 6-phosphate  (cytosol)
   Genes: PSHAa1139

8. beta-D-Glucose 6-phosphate ketol-isomerase, EC 5.3.1.9
   beta-D-Glucose 6-phosphate <=> D-fructose-6-phosphate  (cytosol)
   Genes: PSHAa1139

9. Ethanol:NAD+ oxidoreductase, EC 1.1.1.1
   NAD + Ethanol <=> NADH + H+ + Acetaldehyde  (cytosol)
   Genes: (PSHAa2208) or (PSHAa1488) or (PSHAb0511)

10. Acetaldehyde:NAD+ oxidoreductase, EC 1.2.1.5
   H2O + NAD + Acetaldehyde => NADH + Acetate + 2 H+  (cytosol)
   Genes: PSHAb0219

11. Acetate:CoA ligase (AMP-forming), EC 6.2.1.1
   ATP + CoA + Acetate + H+ => PPi + AMP + Acetyl-CoA  (cytosol)
   Genes: PSHAa0698

12. acetyl-CoA:enzyme N6-(dihydrolipoyl)lysine S-acetyltransferase, EC 2.3.1.12
   Acetyl-CoA + Dihydrolipoamide <=> CoA + S-Acetyldihydrolipoamide  (cytosol)
   Genes: PSHAa0392

13. 2-(alpha-Hydroxyethyl)thiamine diphosphate:lipoamide, EC 1.2.4.1
   Lipoamide + 2-Hydroxyethyl-ThPP <=> TPP + S-Acetyldihydrolipoamide  (cytosol)
   Genes: PSHAa0391

14. pyruvate:thiamin diphosphate acetaldehydetransferase, EC 1.2.4.1
   Pyruvate + TPP + H+ => CO2 + 2-Hydroxyethyl-ThPP  (cytosol)
   Genes: (PSHAa2770 and PSHAa2771 and PSHAa0391) or (PSHAb0464 and PSHAb0463)

15. 2-Phospho-D-glycerate 2,3-phosphomutase, EC 5.4.2.4
   2-Phospho-D-glycerate <=> 3-Phosphoglycerate  (cytosol)
   Genes: PSHAa0366

16. alpha-D-Glucose 1-epimerase, EC 5.1.3.3
   D-Glucose <=> beta-D-Glucose  (cytosol)
   Genes: PSHAa1767

17. ATP:D-glucose 6-phosphotransferase, EC 2.7.1.1
   ATP + beta-D-Glucose => ADP + beta-D-Glucose 6-phosphate  (cytosol)
   Genes: PSHAa1364

18. ATP:oxaloacetate carboxy-lyase (transphosphorylating), EC 4.1.1.49
   ATP + Oxaloacetate + H+ => ADP + CO2 + Phosphoenolpyruvate  (cytosol)
   Genes: PSHAa0228

19. D-Glyceraldehyde-3-phosphate ketol-isomerase, EC 5.3.1.1
   Glyceraldehyde3-phosphate <=> Glycerone-phosphate  (cytosol)
   Genes: PSHAa0873

Subsystem: Glycolysis / Gluconeogenesis